Possible Homo sapiens genes, matched automatically to the figure's text: ASS1, APP

Caption: Pathways for the processing of amyloid precursor protein (APP). (A) Normal pathway involving α and γ secretases and resulting in the formation of p3. (B) Abnormal pathway involving β- and γ- secretases and resulting in the formation of amyloid β (Aβ). AID refers to APP intracellular domain.
Paper: Potential Link Between Proprotein Convertase Subtilisin/Kexin Type 9 and Alzheimer’s Disease. Oldham CE, et al. Int J Biomed Investig. ;1(1):106. PMC7189778, F2
Pathway figure: Pathways for the processing of amyloid precursor protein (APP)
